Pathway figure: Free p85 functions in the UPR
Paper: Class IA PI3K regulatory subunits: p110-independent roles and structures. Millie Fox, et al. Biochem Soc Trans. 2020 Aug 28;48(4):1397-1417. PMC7458397, F4

Caption: Cartoon summarising the UPR and the known points of influence by free p85. Free p85 forms a tri-complex with BRD7 and XBP-1, facilitating the nuclear localisation of XBP-1, the key mediator of the UPR. In turn, nuclear localisation of p85 reduces cytosolic p110 and subsequently represses signalling through the PI3K pathway. BRD7, Bromodomain-containing protein 7; ER, Endoplasmic Reticulum; iSH2, inter SH2 domain; IRE1, Inositol-requiring enzyme 1; P, proline rich motif; PIP2, phosphatidylinositol 4,5-bisphosphate; PIP3, phosphoinositide 3,4,5-triphosphate; RhoGAP, Rho-family GTPase activating protein domain; SH2, Src-homology 2 domain; SH3, Src-homology 3 domain; UPR, Unfolded Response Pathway; XBP-1, X-Box binding protein 1.
